A KEGG ortholog group

Pathways:
  Ribosome biogenesis in eukaryotes (map03008)

Functional classification:
  KEGG Orthology (KO) > Brite Hierarchies > Protein families: genetic information processing > Ribosome biogenesis
  Ribosome biogenesis > Eukaryotic type > 90S particles > U3 small nucleolar RNA-associated proteins

This ortholog is U3 small nucleolar RNA-associated protein 9.
KEGG ortholog K14551
Symbol: UTP9

Genes in model organisms:
  Saccharomyces cerevisiae (budding yeast): UTP9

References:
  Dragon F et al. A large nucleolar U3 ribonucleoprotein required for 18S ribosomal RNA biogenesis. Nature 417:967-70 (2002) PMID:12068309
  Perez-Fernandez J et al. The 90S preribosome is a multimodular structure that is assembled through a hierarchical mechanism. Mol Cell Biol 27:5414-29 (2007) PMID:17515605
